BS-181 hydrochloride
Type: chemical
Organism: Homo sapiens
Identifier: CID:49867928

Targets:
1. BS-181 hydrochloride (chemical) down-regulates CDK7 by chemical inhibition. Other